A KEGG ortholog group

[Reactions catalysed]
- Biliverdin + Reduced ferredoxin <=> 15,16-Dihydrobiliverdin + Oxidized ferredoxin (R05818)

[Pathways]
- Porphyrin metabolism (map00860)
- Biosynthesis of secondary metabolites (map01110)

[Functional classification]
- Enzymes > 1. Oxidoreductases > 1.3  Acting on the CH-CH group of donors > 1.3.7  With an iron-sulfur protein as acceptor > 1.3.7.2  this ortholog

This ortholog is 15,16-dihydrobiliverdin:ferredoxin oxidoreductase.
KEGG ortholog K05369
Symbol: pebA
EC: 1.3.7.2

[Cross-references]
- GO: 0050617

[References]
- Frankenberg N et al. Functional genomic analysis of the HY2 family of ferredoxin-dependent bilin reductases from oxygenic photosynthetic organisms. Plant Cell 13:965-78 (2001) doi:10.1105/tpc.13.4.965
